Pathway figure: Study of the Regulatory Mechanism of the CB1/PPARG2/PLIN1/HSL Pathway for Fat Metabolism in Cattle
Paper: A Study of the Regulatory Mechanism of the CB1/PPARγ2/PLIN1/HSL Pathway for Fat Metabolism in Cattle. Ruili Liu, et al. Front Genet. 2021;12:631187. PMC8129027, F1
Candidate Homo sapiens genes, from OCR of the figure and alias matching: AIR, IRS1, SIRT1, JAK2, FOXO1, PDE3B, FABP4, MAG, ACSBG2, ACSL5, ACSL6, ACSL3, ACSL4, PPARG
Candidate Mus musculus genes, from OCR of the figure and alias matching: Sirt1, Jak2, Foxo1, Pde3b, Stat3, ac, Tag, Fabp4, Mag, Acsbg2, Acsl5, Acsl6, Acsl3, Acsl4, Pparg

Caption: The regulatory network of fat metabolism in adipocytes. The regulatory network of fat metabolism includes five complete regulatory pathways: the excitatory G protein-coupled receptor pathway, inhibitory G protein-coupled receptor pathway, tyrosine kinase receptor pathway, Gq/PLC/PKC pathway and JAK/STAT pathway. Each color represents a pathway, and the most regulated genes are PLIN1 and HSL, which are the terminal regulators of multiple integrated pathways.
